Leucine biosynthesis

Organism: Oryza sativa
Source: Plant Reactome R-OSA-1119540; GO: L-leucine biosynthetic process (GO:0009098)

Leucine biosynthesis: Five-step conversion of valine precursor 2-keto-isovalerate to L-leucine
Developed by Gramene.org

Parent pathway: Amino acid biosynthesis

Steps in order:

Step 1. 2-isopropylmalate synthase
Inputs: KIV + Ac-CoA + H2O
Outputs: 2-isopropylmalate + CoA-SH
Compartment: cytosol
Catalysed by: 2-isopropylmalate synthase, 2-isopropylmalate synthase activity (EC 2.3.3.13)
2-keto-isovalerate is converted to 2-isopropylmalate by enzymatic activity of 2-isopropylmalate synthase.
Where:
  KIV = 3-methyl-2-oxobutanoate
  Ac-CoA = acetyl-CoA(4-)
  2-isopropylmalate = (2S)-2-isopropylmalate(2-)
  CoA-SH = coenzyme A(4-)
  2-isopropylmalate synthase = any of 2-isopropylmalate synthase B (LOC_OS11G04670.1) (Os11g0142500), 2-isopropylmalate synthase B (LOC_OS12G04440.1) (Os12g0138900)
Follows, from another pathway: dihydroxy-acid dehydratase (in Valine biosynthesis)
Followed by: step 2

Step 2. 3-isopropylmalate dehydratase
Inputs: 2-isopropylmalate
Outputs: 3-isopropylmalate
Compartment: cytosol
Catalysed by: 3-isopropylmalate dehydratase, 3-isopropylmalate dehydratase activity (EC 4.2.1.33)
2-isopropylmalate is converted to 3-isopropylmalate by enzymatic activity of 3-isopropylmalate dehydratase.
Where:
  3-isopropylmalate = (2R,3S)-3-isopropylmalate(2-)
  3-isopropylmalate dehydratase = any of aconitate hydratase 2 (LOC_OS03G04410.1) (Os03g0136900), aconitate hydratase 1 (LOC_OS08G09200.1) (Os08g0191100), 3-isopropylmalate dehydratase large subunit 2 (LOC_OS02G03260.1) (Os02g0125100), 3-isopropylmalate dehydratase small subunit 2 (LOC_OS02G43830.1) (Os02g0655300)
Followed by: step 3

Step 3. 3-isopropylmalate dehydrogenase
Inputs: 3-isopropylmalate + NAD+
Outputs: 2-isopropyl-3-oxosuccinate + NADH + H+
Compartment: cytosol
Catalysed by: 3-isopropylmalate dehydrogenase [mitochondrial matrix], 3-isopropylmalate dehydrogenase activity (EC 1.1.1.85)
3-isopropylmalate is converted to 2-isopropyl-3-oxosuccinate by enzymatic activity of 3-isopropylmalate dehydrogenase.
Where:
  2-isopropyl-3-oxosuccinate = (2S)-2-isopropyl-3-oxosuccinate(2-)
  3-isopropylmalate dehydrogenase = any of IDH (NAD) r2 (LOC_OS04G40310.1, IDH (NAD) c (LOC_OS01G16900.1) (Os01g0276100), dehydrogenase (LOC_OS03G45320.1), IDH (NAD) r1 (LOC_OS02G38200.1) (Os02g0595500)
Followed by: step 4

Step 4. 2-isopropyl-3-oxosuccinate->2-ketoisocaproate+CO2
Inputs: 2-isopropyl-3-oxosuccinate
Outputs: KIC + CO2
Compartment: cytosol
Spontaneous reaction
Where:
  KIC = 4-methyl-2-oxopentanoate
Followed by: step 5

Step 5. Branched-chain amino acid aminotransferase
Inputs: KIC + L-Glu
Outputs: L-Leu + 2OG
Compartment: cytosol
Catalysed by: branched-chain-amino-acid transaminase, branched-chain-amino-acid:2-oxoglutarate transaminase activity (EC 2.6.1.42)
2-ketoisocaproate is converted to L-leucine by enzymatic activity of branched-chain amino acid aminotransferase.
Where:
  L-Glu = L-glutamate(1-)
  L-Leu = L-leucine zwitterion
  2OG = 2-oxoglutarate(2-)
  branched-chain-amino-acid transaminase = any of aminotransferase domain containing protein (LOC_OS10G40200.1), aminotransferase domain containing protein (LOC_OS05G48450.1) (Os05g0558400), aminotransferase domain containing protein (LOC_OS04G47190.1) (Os04g0559400), aminotransferase domain containing protein (LOC_OS03G01600.1) (Os03g0106400), aminotransferase domain containing protein (LOC_OS02G17330.1) (LOC_Os10g40200), aminotransferase (LOC_OS03G24460.1)

Members (15): LOC_OS03G45320.1, LOC_Os03g24460, LOC_Os04g40310, LOC_Os10g40200, Os01g0276100, Os02g0125100, Os02g0595500, Os02g0655300, Os03g0106400, Os03g0136900, Os04g0559400, Os05g0558400, Os08g0191100, Os11g0142500, Os12g0138900